Relations of Homo sapiens RPS26P8 in Comparative Toxicogenomics Database, through Pathway Commons

RPS26P8 is affected by chloropicrin [PMID 26352163].